GPCRs, class A rhodopsin-like
Organism: Bos taurus. WikiPathways WP1072.
This pathway was inferred from Homo sapiens pathway WP455 with a 87.0% conversion rate.
Classified as: G protein mediated signaling pathway

This pathway was created using the GPCRDB (Horn et al., 1998), http://www.gpcr.org/7tm/ (originally at http://www.cmbi.kun.nl/7tm/). The groupings are based on the GPCR phylogenetic tree available from the GPCRDB and the training sets used by Karchin et al. (Bioinformatics, 2002, pg. 147-159). The labels indicate children and grandchildren of the various classes of GPCRs as described by these references.

How the pathway is wired (the order is not curated; it follows the arrows of the diagram):
1. Prostaglandin -> Group object (EP1 (PTGER1), PTGER4, FP (PTGFR), PTGER2, PTGER3, PTGIR, TBXA2R, PTGDR)
2. Opioid -> Group object (OPRM1, OPRL1, OPRK1, OPRD1)
3. Histamine -> Group object (HRH3, HRH1, HRH2)
4. Somatostatin -> Group object (SSTR5, SSTR4, SSTR2, SSTR1, SSTR3)
5. Serotonin binds Group object (5HTR2B, 5HTR1F, HTR4, HTR1B, HTR5A, HTR6, HTR1E, 5HTR1A, HTR2A, HTR7, HTR2C, HTR1D)
6. Melatonin -> Group object (MTNR1B, MTNR1A, GPR50)
7. Angiotensin II binds Group object (AGTR1, AT2 (AGTR2))
8. Dopamine -> Group object (DRD2, DRD4, DRD3, DBDR (DRD5), DRD1)
9. Bradykinin binds BDKRB2

Also drawn, without a connecting line: Group object (CXCR2 (CXCR1)); Group object (OR12D3, OR14J1 (OR14J12), OR2T1, OR2AG1); Group object (GPR32, CMLKR1 (CMKLR1), PTGDR2, GPER1); Group object (P2RY13, P2RY14, GPR87, P2RY12); Group object (OR1E2, OR3A3, OR10H3, OR7C1, OR5V1, OR7C2, OR8B8, OR7A17, OR2S2, OR2J2, OR1G1 (OR1G4), OR10A4, OR7A10, OR2B6, OR2W1 (OR2W1D), OR2B3, OR2H2, OR5F1, OR1D2, OR1F1, OR1D5, OR10A5, OR6A2, OR1C1, OR2F2, OR2B2, OR10H1, OR8D2, OR3A1, OR2A4 (OR2A7), OR10J1, OR1A1, OR2J3, OR5I1, OR2D2, OR7A5, OR10H2, OR2J1, OR2N1P, OR3A2, OR1D4, OR1A2, OR2F1, OR1Q1, Q9UDD9, OR11A1, OR1E1, OR2C1, OR6B1, OR2H1 (OR2H1D), OR1I1, OR3A4); Group object (NTSR2, NTSR1, GPR83); Group object (NMUR2, NMUR1); Group object (MLNR, TRHR, GHSR); Group object (NMBR, GRPR, BRS3); Group object (XCR1, ACKR4, CCR10, CCR7); Group object (RRH, Rgr, OPN4, OPN3); Group object (ADORA1, ADORA2A, ADORA3 (TMIGD3), ADORA2B); Group object (MC1R, MC2R, MC3R, MC4R, MC5R); Group object (ADRA2A, ADRA2C, ADRA1B, ADRA1A, ADRA1D, ADRA2B); Group object (CCKBR, CCKAR); Group object (GPR42, GPR41 (FFAR3), FFAR1, GPR43 (FFAR2)); Group object (GPR85, GPR173, GPR27); Group object (GPR52, GPR17, NPBWR2, GPR15, GPR6, GPR19, GPR22, GPR31, MCHR1, GPR1 (CMKLR2), GPR63, NPBWR1, PRLHR, GPR3, GPR21, GPR4, GPR20, GPR12, GPR25); Group object (ADRB1, ADRB3, ADRB2); Group object (EDNRA, EDNRB); Group object (CYSLTR2, GPR45, CYSLTR1); Group object (CHRM2, CHRM4, CHRM3, CHRM1, CHRM5); Group object (CXCR7 (ACKR3), MAS1); Group object (OPN1MW, RHO, OPN1SW, OPN1LW); Group object (CCR4, CCR8, CCR3, CCRL2, CCR6, CCBP2 (ACKR2), CCR2, CCR1, CCR5, CCR9); Group object (GPR37L1, GPR37); Group object (FPR1, FPRL1, FPRL2); Group object (F2RL1, GALR2, F2RL3, GALR1, OXTR, AVPR1B, F2RL2, GALR3, AVPR2, AVPR1A); Group object (GPR77 (C5AR2), C3AR1); Group object (HCRTR1, HCRTR2, NPFFR2, NPFFR1); Group object (P2RY10, P2RY4, P2RY6, LPAR5, P2RY1, LTB4R, GPR35, GPR174, P2RY11, LPAR4, P2RY5 (LPAR6), SUCNR1); Group object (NPY6R, NPY1R, NPY5R, PPYR1 (NPY4R), NPY2R); Group object (MAS1L, GPR39, GPR161, GPR34, GPR68, GPR65, GPR109B (HCAR2), GPR81 (HCAR1), GPR171, GPR18, GPR75); Group object (BLR1 (CXCR5), CXCR3, CXCR4); Group object (CNR1, CNR2); CX3CR1; PTAFR; APLNR; F2R; FSHR; P2RY2; LHCGR; BDKRB1

Members (246): GPR32, OR1E2, RRH, XCR1, CCR4, OR10H3, DRD2, GPR52, MC1R, P2RY10, OPRM1, F2RL1, P2RY4, HTR2B, CYSLTR2, MTNR1B, HTR1F, OR5V1, CNR1, GPR85, CXCR5, ACKR4, GPR17, P2RY6, NPBWR2, GALR2, SSTR5, OR7C2, NTSR2, CX3CR1, GPR15, GPR37L1, OR12D3, GPR6, OR8B8, P2RY2, LPAR5, GPR39, SSTR2, DRD4, OR7A17, CCR8, CHRM2, HCRTR1, OPRL1, CXCR3, MTNR1A, OPRK1, F2RL3, PTGER1, PTGER4, RGR, PTGFR, OR2S2, OR2J2, CNR2, ADRA2A, MLNR, HTR4, OR1G4, OR10A4, ADORA1, NMBR, NMUR2, TRHR, OPN4, HTR1B, GPR19, GPR22, RHO, F2R, ADORA2A, OR7A10, SSTR1, CMKLR1, NMUR1, ADRA2C, TMIGD3, GPR31, FFAR3, MCHR1, GPR161, PTAFR, OR2B6, GALR1, AGTR1, CHRM4, OR2W1D, OR2B3, PTGER2, OXTR, OR5F1, HCRTR2, GPR37, GPR173, ADRA1B, GPR34, GPR50, OR1D2, OR1F1, LHCGR, OR1D5, P2RY1, HTR5A, OR10A5, ADRB1, GPR68, HTR6, PTGER3, LTB4R, NPY1R, OR6A2, GPR65, GPR35, CMKLR2, P2RY13, OR14J12, CCR3, HCAR2, HTR1E, GRPR, HTR1A, OR2F2, CXCR1, OR2B2, GPR174, DRD3, OR10H1, NPFFR2, OR8D2, GPR63, PTGIR, OPN3, NPBWR1, PRLHR, GPR45, CCRL2, OPN1SW, HCAR1, OR3A1, CCR6, FSHR, C5AR2, AVPR1B, P2RY14, GPR3, OR2A7, OR10J1, OPRD1, OR1A1, HRH3, PTGDR2, P2RY11, LPAR4, ADORA2B, F2RL2, OR2J3, OR5I1, FFAR1, ACKR2, CCKBR, NPY5R, ADRB3, OR2D2, ADRA1A, ACKR3, FFAR2, OR7A5, OR10H2, GPR87, GALR3, OR2J1, HTR2A, CHRM3, BRS3, EDNRA, OR3A2, CCR2, OR2T1, APLNR, MC2R, DRD5, GPR21, LPAR6, TBXA2R, ADRB2, ADRA1D, OR1A2, SUCNR1, MC3R, PTGDR, CYSLTR1, GPER1, GPR4, ADRA2B, GPR20, CCR1, NTSR1, AGTR2, C3AR1, MC4R, AVPR2, GPR27, CHRM1, HRH1, NPY4R, AVPR1A, CCR10, GHSR, OR2AG1, OR2F1, NPFFR1, HTR7, HRH2, P2RY12, HTR2C, GPR171, OR1Q1, MAS1, MC5R, DRD1, GPR18, CCKAR, OPN1LW, EDNRB, BDKRB1, OR11A1, OR1E1, BDKRB2, OR2C1, GPR83, NPY2R, SSTR3, HTR1D, OR6B1, CXCR4, GPR75, CCR5, GPR12, CCR7, GPR25, CCR9, OR2H1D, OR1I1, CHRM5, OR3A4

Compounds: Opioid, Somatostatin, Dopamine, Bradykinin, Prostaglandin, Melatonin, Serotonin, Angiotensin II, Histamine

Diagram labels: Olfactory; Amine Acetylcholine (muscarinic); GP40 like; Cannabis; ORPH LGR like (hormone receptors); Adrenomedullin (G10D); BONZO receptors (CXC6R); C5a anaphylatoxin; CCK; Platelet activating factor; Chemokine receptor-like; Fmet-leu-phe; Class A Orphans; Other Chemokine Receptors; Thyrotropin-releasing hormone and Secretagogue; Adrenoceptors Alpha Adrenoceptors; APJ like; Nucleotide-like Adenosine; Neuromedin U; Interleukin-8; Endothelin; Thrombin; Hormone protein Follicle stimulating hormone; Beta Adrenoceptors; Melanocortin; Vasopressin-like; Chemokine C-C Chemokine; Purinoceptors; Lutropin-choriogonadotropic hormone; Purinoceptor type Y; Class A Orphan/other Platelet ADP & KI01 receptors; (Rhod)opsin Rhodopsin Vertebrate; Bombesin; Neuropeptide Y; GPR45 like; SREB; Rhodopsin Other; Orexin & neuropeptide FF; C-X-C Chemokine; Olfactory Other; Neuropeptide Y / peptide YY; Mas proto-oncogene
References:
- Horn F et al. (1998) GPCRDB: an information system for G protein-coupled receptors. Nucleic Acids Res. PMID 9399852
- Karchin R et al. (2002) Classifying G-protein coupled receptors with support vector machines. Bioinformatics. PMID 11836223